# References for The Artificial Liposome Compartment with Size Exclusion Molecular Transport (ALC-SET) Family (TC 1.D.231)

Zhang, S., E. Nakata, P. Lin, and T. Morii. (2023). An Artificial Liposome Compartment with Size Exclusion Molecular Transport. Chemistry e202302093. [Epub: Ahead of Print]